Pathway: NAD(+) biosynthesis
Organism: Streptococcus equi subsp. zooepidemicus (strain MGCS10565)

Class: Cofactor biosynthesis

Sub-pathway: NAD(+) from deamido-NAD(+) (ammonia route)
Step 1 of 1: NH(3)-dependent NAD(+) synthetase, gene nadE (Sez_1573), UniProt B4U4I9, EC 6.3.1.5
  deamido-NAD(+) + NH4(+) + ATP = AMP + diphosphate + NAD(+) + H(+) [RHEA:21188]
  Function: Catalyzes the ATP-dependent amidation of deamido-NAD to form NAD. Uses ammonia as a nitrogen source.
  Evidence for the pathway: by sequence model
